Relations of Homo sapiens DNAJC21 in Comparative Toxicogenomics Database, through Pathway Commons
This database curates links between chemicals and genes. Its gene-to-gene pairs are inferred by rule, often only because both genes are linked to the same chemical, so the cited papers may not show a direct effect.

DNAJC21 has its expression controlled by TP53 [PMID 19946333].
DNAJC21 is affected by 4,4'-sulfonyldiphenol [PMID 31601247]; Arsenic [PMID 25304211]; CGP 52608 [PMID 28238834]; FR900359 [PMID 37730182]; Gold [PMID 25523186]; Resveratrol [PMID 23557933]; aristolochic acid A [PMID 33212167]; benzo[a]pyrene diol epoxide I [PMID 19150397]; butanal [PMID 26079696]; cadmium atom [PMID 35301059]; carbamazepine [PMID 24752500, 25979313]; chenodeoxycholic acid [PMID 32152650]; clothianidin [PMID 31626844]; cyclosporin A [PMID 32152650]; deoxycholic acid [PMID 32152650]; diclofenac [PMID 24752500]; doxorubicin [PMID 29803840]; ethyl methanesulfonate [PMID 23649840]; genistein [PMID 18847459]; glycochenodeoxycholic acid [PMID 32152650]; glycocholic acid [PMID 32152650]; glycodeoxycholic acid [PMID 32152650]; methyl methanesulfonate [PMID 23649840]; nefazodone [PMID 32152650]; paracetamol [PMID 22230336].
DNAJC21 is affected by perfluorooctane-1-sulfonic acid [PMID 27153767]; ribonucleotide.
DNAJC21 is in a complex with RORA.